MNXR154760: Metabolism (Formation/Degradation) of AsnAsnArg

Reaction: 2 L-asparagine + L-arginine = Asparaginyl-Asparaginyl-Arginine + 2 H2O
Mass and charge balanced.
Compounds:
- L-asparagine (MNXM1107821; chebi:58048), C4H8N2O3, charge 0, SMILES NC(=O)C[C@H]([NH3+])C(=O)[O-]
- L-arginine (MNXM739527; chebi:32682), C6H15N4O2, charge 1, SMILES NC(=[NH2+])NCCC[C@H]([NH3+])C(=O)[O-]
- Asparaginyl-Asparaginyl-Arginine (MNXM744638; biggM:asnasnarg), C14H27N8O6, charge 1, SMILES NC(=[NH2+])NCCC[C@@H](NC(=O)[C@H](CC(N)=O)NC(=O)[C@H](N)CC(N)=O)C(=O)O
- H2O (WATER; mnx:WATER), H2O, charge 0, SMILES [H]O[H]

The same reaction in each source database:
- BiGG ASNASNARGr (Metabolism (Formation/Degradation) of AsnAsnArg): L-Arginine + 2 L-Asparagine = 2 H2O H2O + Asparaginyl-Asparaginyl-Arginine
- VMH ASNASNARGr: 2 Water + Asparaginyl-Asparaginyl-Arginine => 2 L-asparagine + L-arginine
